1,3,6,7-tetrahydroxyxanthone biosynthesis (from benzoyl-CoA)

Organisms with evidence: Clarkia breweri, Hypericum androsaemum
Source: MetaCyc

Steps:
1. benzoyl-CoA + 3 malonyl-CoA + 3 H+ => 2,4,6-trihydroxybenzophenone + 4 coenzyme A + 3 CO2 (EC 2.3.1.220; RXN-7481)
   enzyme: benzophenone synthase, gene not recorded (protein BPS subunit)
   enzyme: benzophenone synthase [Hypericum androsaemum], encoded by AF352395
2. H+ + 2,4,6-trihydroxybenzophenone + oxygen + NADPH => 2,3',4,6-tetrahydroxybenzophenone + NADP+ + H2O (RXN-7482)
   enzyme: benzophenone-3'-hydroxylase, gene not recorded; inhibited by plumbagin, carbon monoxide
3. 2,3',4,6-tetrahydroxybenzophenone + NADPH + oxygen => 1,3,7-trihydroxyxanthone + NADP+ + 2 H2O (RXN-7483)
   enzyme: xanthone synthase, gene not recorded; inhibited by plumbagin, carbon monoxide
4. H+ + 1,3,7-trihydroxyxanthone + NADPH + oxygen => 1,3,6,7-tetrahydroxyxanthone + NADP+ + H2O (RXN-7485)
   enzyme: xanthone-6-hydroxylase, gene not recorded; inhibited by carbon monoxide, tetcyclacis, plumbagin

Genes (1): AF352395

Identifier: PWY-5001
Pathway class: Xanthone Biosynthesis
Part of: superpathway of tetrahydroxyxanthone biosynthesis
Expected taxonomic range: Tracheophyta
Expected taxonomic range: Tracheophyta
References: PMID 11216850, 11882941, 12054436, 10397461, 12391565, 15179447, 12795704, 11190384, 10731018, 10865463, 9459298

Summary:
General Background

Xanthones are yellow pigments of phenolic origin restricted in occurrence to only a few families of higher plants and some fungi and lichens. The majority of xanthones is rarely glucosylated and has been found in basically two families of higher plants, the Clusiaceae (syn. Guttiferae) and Gentianaceae [Hostettmann89] [Bennett89]. However, xanthones also appear sporadically throughout the remainder of the plant kingdom. Xanthone-C-glucosides, such as mangiferin are the exception with a much wider distribution among plants and also arising in ferns and fungi [Hostettmann89].

Xanthones can be classified based on their oxygenation, prenylation and glucosylation pattern. The majority of xanthones isolated so far are of the tetraoxygenated-type which have been intensively studied in plants of the Guttiferae and Gentianaceae but are reported from 12 other plant families as well [PMID 11190384]. The restricted biosynthesis of xanthones and their plant-specific substitution pattern has been employed as a useful marker for systematic purposes, i.e. comparing the phyletic order of genera within the Guttiferae [Da73]and chemotaxonomic differentiation between plant families [Sultanbawa80].

Xanthones posses a number of remarkable pharmacological traits and bioactivities (summarized in [PMID 11190384]) and have been used as, e.g. cardiovascular protective agents [PMID 15179447] and antitumor promotors [PMID 10397461]. Tetrahydroxylated xanthones can be induced by phytopathogens [PMID 12391565] and accumulate in calli and cell suspension upon treatment with plant hormones and supplements, such as naphtaleneacetic acid (NAA) in combination with kinetin [Dias00].

About This Pathway

The biosynthesis of plant xanthones originates mainly from a mixed shikimate-acetate pathway, however xanthones entirely derived from acetate have also been reported in lower plants [PMID 11190384] [Hostettmann89]. The main steps in the xanthone biosynthesis involve the condensation of shikimate and acetate moieties which constitute a benzophenone intermediate followed by a regioselective, oxidative mediated intra-molecular coupling to form the xanthone ring [Peters98].

The shikimate derivatives used as entry compounds for the tetrahydroxyxanthone biosynthesis differ in relation to the investigated plants ( Hypericum androsaemum vs Centaurium erythraea) [PMID 11216850] [PMID 11882941]. These plants belong to different families that seem to have developed biosynthetic variants of the tetrahydroxyxanthone synthesis which involves enzymes of diverse regioselectivity and substrate preference and leads to varying intermediates [Peters98] [PMID 9459298].

The biosynthesis of tetrahydroxyxanthone via benzoate (this pathway) in Hypericum androsaemum is achieved by the stepwise condensation of 3 malonyl-CoA and benzoyl-CoA to form an intermediate tetrahydroxybenzophenone. This pathway is different from the Centaurium erythraea variant ( tetrahydroxyxanthone biosynthesis (from 3-hydroxybenzoate)) with regard to the regiospecificity and substrate usage of the involved enzymes. The benzophenone synthase prefers benzoyl-CoA [PMID 12795704], which in turn is provided by the catalytic action of a 3-hydroxybenzoate:coenzyme A ligase using benzoic acid [PMID 12054436] [PMID 9459298]. The new intermediate, 2,4,6-trihydroxybenzophenone is further hydroxylated and converted to the 2,3',4,6-tetrahydroxyphenone intermediate, common to both pathways.

The crucial step in the biosynthetic sequence is the cyclization of the benzophenone to form a xanthone, catalyzed by xanthon synthases. While in Centaurium erythraea the xanthone synthase converts this tetrahydroxybenzophenone intermediate regioselective to 1,3,5-trihydroxyxanthone the xanthone synthase of Hypericum androsaemum converts it to the 1,3,7-trihydroxyxanthone. Therefore all xanthones and their derivatives in Hypericum androsaemum are 7-oxygenated in contrast to the constituents in the Centaurium erythraea pathway which all carry a 5-hydroxy group [Peters98].

The last step in the biosynthesis of the tetrahydroxyxanthones is the introduction of a hydroxyl group to the C-ring of the xanthone skeleton. This reaction is carried out by the plant-specific cytochrome P450-dependend monooxygenase xanthone-6-hydroxylase to form the 1,3,6,7-tetrahydroxyxanthone [PMID 10731018]. Further products found in Hypericum androsaemum are all derivatives of either 1,3,6,7- or 1,3,5,6-tetrahydroxyxanthones [Nielsen79] [PMID 10865463] implicating that no more hydroxylations occur in this species.
